Polychlorinated Biphenyls (part 1 of 2)
Rattus norvegicus, Comparative Toxicogenomics Database, MeSH D011078

Polychlorinated Biphenyls results in increased expression of mRNA:
- Cyp1a1, Esr1, Foxa1, Plagl1, Sstr2 (PMID 28732322)
- Apoe, Pcp2, Ppia (PMID 18077114)

Polychlorinated Biphenyls results in decreased expression of mRNA:
- Araf, Pcp2, Rbks (PMID 18077114)
- Dnmt1, Dnmt3a, Dnmt3b (PMID 19636072)

Polychlorinated Biphenyls results in increased expression of protein:
- Alb, Necap1, Pebp1, Tshb (PMID 19059321)

Polychlorinated Biphenyls results in decreased expression of protein:
- Plagl1, Sstr2 (PMID 28732322)
- Gad2 (PMID 26543103)

Polychlorinated Biphenyls results in decreased methylation of promoter:
- Cdkn2a (PMID 19636072)

Polychlorinated Biphenyls results in increased secretion of protein:
- Gh1 (PMID 28732322)

Polychlorinated Biphenyls metabolite results in decreased activity of protein:
- P4hb (PMID 19374345)

Polychlorinated Biphenyls metabolite binds to protein:
- Ttr (PMID 15254343)

Polychlorinated Biphenyls affects the expression of protein:
- Tubb2b (PMID 19059321)

Polychlorinated Biphenyls results in increased activity of protein:
- UGT1A6 (PMID 7670183)

Interactions in context:
- [Hydrocarbons, Chlorinated co-treated with Polychlorinated Biphenyls co-treated with methylmercuric chloride co-treated with Dibenzofurans, Polychlorinated co-treated with Polychlorinated Dibenzodioxins] results in decreased expression of A2M mRNA (PMID 30744511)
- [Hydrocarbons, Chlorinated co-treated with Polychlorinated Biphenyls co-treated with methylmercuric chloride] results in decreased expression of A2M mRNA (PMID 30744511)
- [Hydrocarbons, Chlorinated co-treated with Polychlorinated Biphenyls co-treated with methylmercuric chloride co-treated with Dibenzofurans, Polychlorinated co-treated with Polychlorinated Dibenzodioxins] results in decreased expression of ABCA8A mRNA (PMID 30744511)
- [Hydrocarbons, Chlorinated co-treated with Polychlorinated Biphenyls co-treated with methylmercuric chloride] results in decreased expression of ABCG5 mRNA (PMID 30744511)
- [Hydrocarbons, Chlorinated co-treated with Polychlorinated Biphenyls co-treated with methylmercuric chloride] results in decreased expression of ACSM3 mRNA (PMID 30744511)
- Polychlorinated Biphenyls analog binds to and results in increased activity of AHR protein (PMID 12850102)
- [Hydrocarbons, Chlorinated co-treated with Polychlorinated Biphenyls co-treated with methylmercuric chloride co-treated with Dibenzofurans, Polychlorinated co-treated with Polychlorinated Dibenzodioxins] results in increased expression of AKAP5 mRNA (PMID 30744511)
- [Hydrocarbons, Chlorinated co-treated with Polychlorinated Biphenyls co-treated with methylmercuric chloride] results in decreased expression of AKR1C1 mRNA (PMID 30744511)
- [Hydrocarbons, Chlorinated co-treated with Polychlorinated Biphenyls co-treated with methylmercuric chloride co-treated with Dibenzofurans, Polychlorinated co-treated with Polychlorinated Dibenzodioxins] results in decreased expression of AKR1C12 mRNA (PMID 30744511)
- [Hydrocarbons, Chlorinated co-treated with Polychlorinated Biphenyls co-treated with methylmercuric chloride] results in decreased expression of AKR1C12 mRNA (PMID 30744511)
- [Hydrocarbons, Chlorinated co-treated with Polychlorinated Biphenyls co-treated with methylmercuric chloride] results in decreased expression of AKR1C2 mRNA (PMID 30744511)
- [Hydrocarbons, Chlorinated co-treated with Polychlorinated Biphenyls co-treated with methylmercuric chloride] results in increased expression of AKR1C3L1 mRNA (PMID 30744511)
- [Hydrocarbons, Chlorinated co-treated with Polychlorinated Biphenyls co-treated with methylmercuric chloride co-treated with Dibenzofurans, Polychlorinated co-treated with Polychlorinated Dibenzodioxins] results in increased expression of AKR7A3 mRNA (PMID 30744511)
- [Hydrocarbons, Chlorinated co-treated with Polychlorinated Biphenyls co-treated with methylmercuric chloride] results in increased expression of ALAS1 mRNA (PMID 30744511)
- [Methylmercury Compounds co-treated with Polychlorinated Biphenyls co-treated with Pesticides] results in increased expression of ALB protein (PMID 19059321)
- [Hydrocarbons, Chlorinated co-treated with Polychlorinated Biphenyls co-treated with methylmercuric chloride co-treated with Dibenzofurans, Polychlorinated co-treated with Polychlorinated Dibenzodioxins] results in increased expression of ALDH1A1 mRNA (PMID 30744511)
- [Hydrocarbons, Chlorinated co-treated with Polychlorinated Biphenyls co-treated with methylmercuric chloride] results in increased expression of ALDH1A1 mRNA (PMID 30744511)
- [Hydrocarbons, Chlorinated co-treated with Polychlorinated Biphenyls co-treated with methylmercuric chloride co-treated with Dibenzofurans, Polychlorinated co-treated with Polychlorinated Dibenzodioxins] results in increased expression of ALDH1A7 mRNA (PMID 30744511)
- [Hydrocarbons, Chlorinated co-treated with Polychlorinated Biphenyls co-treated with methylmercuric chloride] results in increased expression of ALDH1A7 mRNA (PMID 30744511)
- [Hydrocarbons, Chlorinated co-treated with Polychlorinated Biphenyls co-treated with methylmercuric chloride] results in decreased expression of ALDH1B1 mRNA (PMID 30744511)
- [Hydrocarbons, Chlorinated co-treated with Polychlorinated Biphenyls co-treated with methylmercuric chloride co-treated with Dibenzofurans, Polychlorinated co-treated with Polychlorinated Dibenzodioxins] results in increased expression of AOX1 mRNA (PMID 30744511)
- [Hydrocarbons, Chlorinated co-treated with Polychlorinated Biphenyls co-treated with methylmercuric chloride] results in increased expression of APOA2 mRNA (PMID 30744511)
- Polychlorinated Biphenyls analog inhibits the reaction [Dihydrotestosterone binds to AR protein] (PMID 11906248)
- [Environmental Pollutants co-treated with Polychlorinated Biphenyls co-treated with Pesticides] results in decreased expression of ARAF mRNA (PMID 12655031)
- [Hydrocarbons, Chlorinated co-treated with Polychlorinated Biphenyls co-treated with methylmercuric chloride co-treated with Dibenzofurans, Polychlorinated co-treated with Polychlorinated Dibenzodioxins] results in increased expression of ARHGEF19 mRNA (PMID 30744511)
- [Hydrocarbons, Chlorinated co-treated with Polychlorinated Biphenyls co-treated with methylmercuric chloride] results in decreased expression of ATP13A3 mRNA (PMID 30744511)
- [Environmental Pollutants co-treated with Polychlorinated Biphenyls co-treated with Pesticides] results in decreased expression of ATP1A1 mRNA (PMID 12655031)
- [Environmental Pollutants co-treated with Polychlorinated Biphenyls co-treated with Pesticides] results in decreased expression of ATP6V0C mRNA (PMID 12655031)
- [Environmental Pollutants co-treated with Polychlorinated Biphenyls co-treated with Pesticides] results in decreased expression of AVPR2 mRNA (PMID 12655031)
- [Environmental Pollutants co-treated with Polychlorinated Biphenyls co-treated with Pesticides] results in decreased expression of B2M mRNA (PMID 12655031)
- [Hydrocarbons, Chlorinated co-treated with Polychlorinated Biphenyls co-treated with methylmercuric chloride] results in decreased expression of BHLHA15 mRNA (PMID 30744511)
- [Hydrocarbons, Chlorinated co-treated with Polychlorinated Biphenyls co-treated with methylmercuric chloride] results in increased expression of C6 mRNA (PMID 30744511)
- [Hydrocarbons, Chlorinated co-treated with Polychlorinated Biphenyls co-treated with methylmercuric chloride] results in increased expression of CASP12 mRNA (PMID 30744511)
- [Polychlorinated Biphenyls co-treated with Dichlorodiphenyl Dichloroethylene co-treated with Dichlorodiphenyldichloroethane co-treated with DDT co-treated with Chlordan co-treated with nonachlor] inhibits the reaction [Fish Oils results in increased expression of CAT mRNA] (PMID 28659405)
- [Hydrocarbons, Chlorinated co-treated with Polychlorinated Biphenyls co-treated with methylmercuric chloride] results in increased expression of CAV1 mRNA (PMID 30744511)
- [Hydrocarbons, Chlorinated co-treated with Polychlorinated Biphenyls co-treated with methylmercuric chloride co-treated with Dibenzofurans, Polychlorinated co-treated with Polychlorinated Dibenzodioxins] results in increased expression of CCL5 mRNA (PMID 30744511)
- [Environmental Pollutants co-treated with Polychlorinated Biphenyls co-treated with Pesticides] results in decreased expression of CCND2 mRNA (PMID 12655031)
- [Environmental Pollutants co-treated with Polychlorinated Biphenyls co-treated with Pesticides] results in decreased expression of CCND3 mRNA (PMID 12655031)
- [Hydrocarbons, Chlorinated co-treated with Polychlorinated Biphenyls co-treated with methylmercuric chloride co-treated with Dibenzofurans, Polychlorinated co-treated with Polychlorinated Dibenzodioxins] results in increased expression of CEACAM10 mRNA (PMID 30744511)
- [Hydrocarbons, Chlorinated co-treated with Polychlorinated Biphenyls co-treated with methylmercuric chloride] results in increased expression of CEACAM10 mRNA (PMID 30744511)
- [Hydrocarbons, Chlorinated co-treated with Polychlorinated Biphenyls co-treated with methylmercuric chloride] results in increased expression of CES1C mRNA (PMID 30744511)
- [Hydrocarbons, Chlorinated co-treated with Polychlorinated Biphenyls co-treated with methylmercuric chloride co-treated with Dibenzofurans, Polychlorinated co-treated with Polychlorinated Dibenzodioxins] results in increased expression of CES1F mRNA (PMID 30744511)
- [Hydrocarbons, Chlorinated co-treated with Polychlorinated Biphenyls co-treated with methylmercuric chloride co-treated with Dibenzofurans, Polychlorinated co-treated with Polychlorinated Dibenzodioxins] results in decreased expression of CES2A mRNA (PMID 30744511)
- [Hydrocarbons, Chlorinated co-treated with Polychlorinated Biphenyls co-treated with methylmercuric chloride] results in increased expression of CES2A mRNA (PMID 30744511)
- [Hydrocarbons, Chlorinated co-treated with Polychlorinated Biphenyls co-treated with methylmercuric chloride] results in increased expression of CES2J mRNA (PMID 30744511)
- [Hydrocarbons, Chlorinated co-treated with Polychlorinated Biphenyls co-treated with methylmercuric chloride] results in increased expression of CESL1 mRNA (PMID 30744511)
- [Hydrocarbons, Chlorinated co-treated with Polychlorinated Biphenyls co-treated with methylmercuric chloride] results in decreased expression of CIDEA mRNA (PMID 30744511)
- [Polychlorinated Biphenyls co-treated with Polychlorinated Dibenzodioxins co-treated with Dibenzofurans, Polychlorinated] results in decreased expression of COMT mRNA (PMID 15858227)
- [Polychlorinated Biphenyls co-treated with Polychlorinated Dibenzodioxins co-treated with Dibenzofurans, Polychlorinated] results in increased expression of COMT mRNA (PMID 15858227)
- [Environmental Pollutants co-treated with Polychlorinated Biphenyls co-treated with Pesticides] results in decreased expression of COX8B mRNA (PMID 12655031)
- [Environmental Pollutants co-treated with Polychlorinated Biphenyls co-treated with Pesticides] results in decreased expression of CP mRNA (PMID 12655031)
- [Hydrocarbons, Chlorinated co-treated with Polychlorinated Biphenyls co-treated with methylmercuric chloride co-treated with Dibenzofurans, Polychlorinated co-treated with Polychlorinated Dibenzodioxins] results in increased expression of CPB1 mRNA (PMID 30744511)
- [Environmental Pollutants co-treated with Polychlorinated Biphenyls co-treated with Pesticides] results in decreased expression of CPT1A mRNA (PMID 12655031)
- [Environmental Pollutants co-treated with Polychlorinated Biphenyls co-treated with Pesticides] results in decreased expression of CRK mRNA (PMID 12655031)
- [Hydrocarbons, Chlorinated co-treated with Polychlorinated Biphenyls co-treated with methylmercuric chloride] results in decreased expression of CTNNAL1 mRNA (PMID 30744511)
- [Hydrocarbons, Chlorinated co-treated with Polychlorinated Biphenyls co-treated with methylmercuric chloride co-treated with Dibenzofurans, Polychlorinated co-treated with Polychlorinated Dibenzodioxins] results in increased expression of CTRB1 mRNA (PMID 30744511)
- [Hydrocarbons, Chlorinated co-treated with Polychlorinated Biphenyls co-treated with methylmercuric chloride] results in decreased expression of CYP17A1 mRNA (PMID 30744511)
- [Hydrocarbons, Chlorinated co-treated with Polychlorinated Biphenyls co-treated with methylmercuric chloride co-treated with Dibenzofurans, Polychlorinated co-treated with Polychlorinated Dibenzodioxins] results in increased expression of CYP1A1 mRNA (PMID 30744511)
- [Hydrocarbons, Chlorinated co-treated with Polychlorinated Biphenyls co-treated with methylmercuric chloride] results in increased expression of CYP1A1 mRNA (PMID 30744511)
- [Polychlorinated Biphenyls co-treated with DDT co-treated with Dichlorodiphenyl Dichloroethylene] results in increased expression of CYP1A1 mRNA (PMID 16036770)
- [Polychlorinated Biphenyls co-treated with Dibenzofurans, Polychlorinated co-treated with Polychlorinated Dibenzodioxins analog] results in increased expression of CYP1A1 mRNA (PMID 12883090)
- [Polychlorinated Biphenyls co-treated with Dibenzofurans, Polychlorinated co-treated with Polychlorinated Dibenzodioxins analog] results in increased expression of CYP1A1 protein (PMID 12883090)
- [Polychlorinated Biphenyls co-treated with Polychlorinated Dibenzodioxins co-treated with Dibenzofurans, Polychlorinated] results in increased expression of CYP1A1 mRNA (PMID 15858227)
- [Hydrocarbons, Chlorinated co-treated with Polychlorinated Biphenyls co-treated with methylmercuric chloride] results in increased expression of CYP1A2 mRNA (PMID 30744511)
- [Polychlorinated Biphenyls co-treated with Polychlorinated Dibenzodioxins co-treated with Dibenzofurans, Polychlorinated] results in increased expression of CYP1B1 mRNA (PMID 15858227)
- [Environmental Pollutants co-treated with Polychlorinated Biphenyls co-treated with Pesticides] results in decreased expression of CYP2A1 mRNA (PMID 12655031)
- [Hydrocarbons, Chlorinated co-treated with Polychlorinated Biphenyls co-treated with methylmercuric chloride] results in increased expression of CYP2A1 mRNA (PMID 30744511)
- [Hydrocarbons, Chlorinated co-treated with Polychlorinated Biphenyls co-treated with methylmercuric chloride co-treated with Dibenzofurans, Polychlorinated co-treated with Polychlorinated Dibenzodioxins] results in increased expression of CYP2A3 mRNA (PMID 30744511)
- [Hydrocarbons, Chlorinated co-treated with Polychlorinated Biphenyls co-treated with methylmercuric chloride] results in increased expression of CYP2A3 mRNA (PMID 30744511)
- [Polychlorinated Biphenyls co-treated with Dibenzofurans, Polychlorinated co-treated with Polychlorinated Dibenzodioxins analog] results in decreased expression of CYP2B1 mRNA (PMID 12883090)
- [Polychlorinated Biphenyls co-treated with Dibenzofurans, Polychlorinated co-treated with Polychlorinated Dibenzodioxins analog] results in decreased expression of CYP2B1 protein (PMID 12883090)
- [Hydrocarbons, Chlorinated co-treated with Polychlorinated Biphenyls co-treated with methylmercuric chloride co-treated with Dibenzofurans, Polychlorinated co-treated with Polychlorinated Dibenzodioxins] results in increased expression of CYP2B2 mRNA (PMID 30744511)
- [Hydrocarbons, Chlorinated co-treated with Polychlorinated Biphenyls co-treated with methylmercuric chloride] results in increased expression of CYP2B2 mRNA (PMID 30744511)
- [Environmental Pollutants co-treated with Polychlorinated Biphenyls co-treated with Pesticides] results in increased expression of CYP2C11 mRNA (PMID 12655031)
- [Hydrocarbons, Chlorinated co-treated with Polychlorinated Biphenyls co-treated with methylmercuric chloride co-treated with Dibenzofurans, Polychlorinated co-treated with Polychlorinated Dibenzodioxins] results in increased expression of CYP2C12 mRNA (PMID 30744511)
- [Hydrocarbons, Chlorinated co-treated with Polychlorinated Biphenyls co-treated with methylmercuric chloride] results in increased expression of CYP2C37 mRNA (PMID 30744511)
- [Hydrocarbons, Chlorinated co-treated with Polychlorinated Biphenyls co-treated with methylmercuric chloride] results in increased expression of CYP2C6 mRNA (PMID 30744511)
- [Hydrocarbons, Chlorinated co-treated with Polychlorinated Biphenyls co-treated with methylmercuric chloride co-treated with Dibenzofurans, Polychlorinated co-treated with Polychlorinated Dibenzodioxins] results in increased expression of CYP2C7 mRNA (PMID 30744511)
- [Hydrocarbons, Chlorinated co-treated with Polychlorinated Biphenyls co-treated with methylmercuric chloride] results in increased expression of CYP2C7 mRNA (PMID 30744511)
- [Hydrocarbons, Chlorinated co-treated with Polychlorinated Biphenyls co-treated with methylmercuric chloride] results in increased expression of CYP3A23-3A1 mRNA (PMID 30744511)
- [Hydrocarbons, Chlorinated co-treated with Polychlorinated Biphenyls co-treated with methylmercuric chloride] results in increased expression of CYP4A2 mRNA (PMID 30744511)
- [Environmental Pollutants co-treated with Polychlorinated Biphenyls co-treated with Pesticides] results in increased expression of CYP4F1 mRNA (PMID 12655031)
- [Hydrocarbons, Chlorinated co-treated with Polychlorinated Biphenyls co-treated with methylmercuric chloride co-treated with Dibenzofurans, Polychlorinated co-treated with Polychlorinated Dibenzodioxins] results in increased expression of DBP mRNA (PMID 30744511)
- [Hydrocarbons, Chlorinated co-treated with Polychlorinated Biphenyls co-treated with methylmercuric chloride] results in increased expression of DCN mRNA (PMID 30744511)
- [Hydrocarbons, Chlorinated co-treated with Polychlorinated Biphenyls co-treated with methylmercuric chloride] results in decreased expression of DEFA10 mRNA (PMID 30744511)
- [Polychlorinated Biphenyls co-treated with Polychlorinated Dibenzodioxins co-treated with Dibenzofurans, Polychlorinated] results in decreased expression of DNMT1 mRNA (PMID 15858227)
- [Hydrocarbons, Chlorinated co-treated with Polychlorinated Biphenyls co-treated with methylmercuric chloride] results in decreased expression of DUSP26 mRNA (PMID 30744511)
- [Hydrocarbons, Chlorinated co-treated with Polychlorinated Biphenyls co-treated with methylmercuric chloride] results in increased expression of EFEMP1 mRNA (PMID 30744511)
- [Hydrocarbons, Chlorinated co-treated with Polychlorinated Biphenyls co-treated with methylmercuric chloride] results in increased expression of EFNA1 mRNA (PMID 30744511)
- [Hydrocarbons, Chlorinated co-treated with Polychlorinated Biphenyls co-treated with methylmercuric chloride] results in decreased expression of EIF4EBP3 mRNA (PMID 30744511)
- [Hydrocarbons, Chlorinated co-treated with Polychlorinated Biphenyls co-treated with methylmercuric chloride] results in increased expression of ENTPD5 mRNA (PMID 30744511)
- [Hydrocarbons, Chlorinated co-treated with Polychlorinated Biphenyls co-treated with methylmercuric chloride co-treated with Dibenzofurans, Polychlorinated co-treated with Polychlorinated Dibenzodioxins] results in increased expression of EPHX1 mRNA (PMID 30744511)
- [Hydrocarbons, Chlorinated co-treated with Polychlorinated Biphenyls co-treated with methylmercuric chloride] results in increased expression of EPHX1 mRNA (PMID 30744511)
- [Hydrocarbons, Chlorinated co-treated with Polychlorinated Biphenyls co-treated with methylmercuric chloride] results in increased expression of ESM1 mRNA (PMID 30744511)
- [Polychlorinated Biphenyls co-treated with Dibenzofurans, Polychlorinated co-treated with Polychlorinated Dibenzodioxins analog] results in decreased expression of ESR1 mRNA (PMID 12883090)
- [Polychlorinated Biphenyls co-treated with Polychlorinated Dibenzodioxins co-treated with Dibenzofurans, Polychlorinated] results in decreased expression of ESR1 mRNA (PMID 15858227)
- [Environmental Pollutants co-treated with Polychlorinated Biphenyls co-treated with Pesticides] results in decreased expression of F2R mRNA (PMID 12655031)
- [Hydrocarbons, Chlorinated co-treated with Polychlorinated Biphenyls co-treated with methylmercuric chloride] results in decreased expression of F9 mRNA (PMID 30744511)
- [Environmental Pollutants co-treated with Polychlorinated Biphenyls co-treated with Pesticides] results in increased expression of FABP1 mRNA (PMID 12655031)
- [Environmental Pollutants co-treated with Polychlorinated Biphenyls co-treated with Pesticides] results in decreased expression of FABP2 mRNA (PMID 12655031)
- [Hydrocarbons, Chlorinated co-treated with Polychlorinated Biphenyls co-treated with methylmercuric chloride] results in increased expression of FABP4 mRNA (PMID 30744511)
- [Hydrocarbons, Chlorinated co-treated with Polychlorinated Biphenyls co-treated with methylmercuric chloride] results in decreased expression of FAM111A mRNA (PMID 30744511)
- [Environmental Pollutants co-treated with Polychlorinated Biphenyls co-treated with Pesticides] results in decreased expression of FBP1 mRNA (PMID 12655031)
- [Hydrocarbons, Chlorinated co-treated with Polychlorinated Biphenyls co-treated with methylmercuric chloride] results in increased expression of FGF21 mRNA (PMID 30744511)
- [Environmental Pollutants co-treated with Polychlorinated Biphenyls co-treated with Pesticides] results in decreased expression of FLT1 mRNA (PMID 12655031)
- [Hydrocarbons, Chlorinated co-treated with Polychlorinated Biphenyls co-treated with methylmercuric chloride] results in increased expression of FRZB mRNA (PMID 30744511)
- [Hydrocarbons, Chlorinated co-treated with Polychlorinated Biphenyls co-treated with methylmercuric chloride] results in decreased expression of GFRA1 mRNA (PMID 30744511)
- [Hydrocarbons, Chlorinated co-treated with Polychlorinated Biphenyls co-treated with methylmercuric chloride] results in decreased expression of GFRA2 mRNA (PMID 30744511)
- [Environmental Pollutants co-treated with Polychlorinated Biphenyls co-treated with Pesticides] results in decreased expression of GHR mRNA (PMID 12655031)
- [Environmental Pollutants co-treated with Polychlorinated Biphenyls co-treated with Pesticides] results in increased expression of GNA12 mRNA (PMID 12655031)
- [Environmental Pollutants co-treated with Polychlorinated Biphenyls co-treated with Pesticides] results in decreased expression of GNAS mRNA (PMID 12655031)
- [Environmental Pollutants co-treated with Polychlorinated Biphenyls co-treated with Pesticides] results in decreased expression of GNB2 mRNA (PMID 12655031)
- [Hydrocarbons, Chlorinated co-treated with Polychlorinated Biphenyls co-treated with methylmercuric chloride] results in increased expression of GPM6A mRNA (PMID 30744511)
- [Hydrocarbons, Chlorinated co-treated with Polychlorinated Biphenyls co-treated with methylmercuric chloride] results in decreased expression of GPSM1 mRNA (PMID 30744511)
- [Environmental Pollutants co-treated with Polychlorinated Biphenyls co-treated with Pesticides] results in decreased expression of GPX3 mRNA (PMID 12655031)
- [Hydrocarbons, Chlorinated co-treated with Polychlorinated Biphenyls co-treated with methylmercuric chloride] results in increased expression of GSTA3 mRNA (PMID 30744511)
- [Environmental Pollutants co-treated with Polychlorinated Biphenyls co-treated with Pesticides] results in decreased expression of GSTA4 mRNA (PMID 12655031)
- [Hydrocarbons, Chlorinated co-treated with Polychlorinated Biphenyls co-treated with methylmercuric chloride] results in increased expression of GSTA4 mRNA (PMID 30744511)
- [Hydrocarbons, Chlorinated co-treated with Polychlorinated Biphenyls co-treated with methylmercuric chloride] results in increased expression of GSTA5 mRNA (PMID 30744511)
- [Environmental Pollutants co-treated with Polychlorinated Biphenyls co-treated with Pesticides] results in increased expression of GSTM2 mRNA (PMID 12655031)
- [Hydrocarbons, Chlorinated co-treated with Polychlorinated Biphenyls co-treated with methylmercuric chloride co-treated with Dibenzofurans, Polychlorinated co-treated with Polychlorinated Dibenzodioxins] results in increased expression of GSTM2 mRNA (PMID 30744511)
- [Hydrocarbons, Chlorinated co-treated with Polychlorinated Biphenyls co-treated with methylmercuric chloride] results in increased expression of GSTM2 mRNA (PMID 30744511)
- [Hydrocarbons, Chlorinated co-treated with Polychlorinated Biphenyls co-treated with methylmercuric chloride co-treated with Dibenzofurans, Polychlorinated co-treated with Polychlorinated Dibenzodioxins] results in increased expression of GSTT3 mRNA (PMID 30744511)
- [Environmental Pollutants co-treated with Polychlorinated Biphenyls co-treated with Pesticides] results in decreased expression of GUCY2C mRNA (PMID 12655031)
- [Hydrocarbons, Chlorinated co-treated with Polychlorinated Biphenyls co-treated with methylmercuric chloride] results in decreased expression of H1F4 mRNA (PMID 30744511)
- [Hydrocarbons, Chlorinated co-treated with Polychlorinated Biphenyls co-treated with methylmercuric chloride] results in decreased expression of HBA-A3 mRNA (PMID 30744511)
- [Environmental Pollutants co-treated with Polychlorinated Biphenyls co-treated with Pesticides] results in decreased expression of HMGB2 mRNA (PMID 12655031)
- [Environmental Pollutants co-treated with Polychlorinated Biphenyls co-treated with Pesticides] results in decreased expression of HSD3B5 mRNA (PMID 12655031)
- [Hydrocarbons, Chlorinated co-treated with Polychlorinated Biphenyls co-treated with methylmercuric chloride] results in decreased expression of HSPA1B mRNA (PMID 30744511)
- [Hydrocarbons, Chlorinated co-treated with Polychlorinated Biphenyls co-treated with methylmercuric chloride] results in decreased expression of HSPB1 mRNA (PMID 30744511)
- [Methylmercury Compounds co-treated with Polychlorinated Biphenyls co-treated with Pesticides] results in decreased expression of HSPD1 protein (PMID 19059321)
- [Environmental Pollutants co-treated with Polychlorinated Biphenyls co-treated with Pesticides] results in decreased expression of HTR5B mRNA (PMID 12655031)
- [Environmental Pollutants co-treated with Polychlorinated Biphenyls co-treated with Pesticides] results in increased expression of IGF1 mRNA (PMID 12655031)
- [Environmental Pollutants co-treated with Polychlorinated Biphenyls co-treated with Pesticides] results in decreased expression of IGF2R mRNA (PMID 12655031)
- [Environmental Pollutants co-treated with Polychlorinated Biphenyls co-treated with Pesticides] results in decreased expression of IGFBP1 mRNA (PMID 12655031)
